Organism: Oleidesulfovibrio alaskensis (strain ATCC BAA-1058 / DSM 17464 / G20) (Desulfovibrio alaskensis)

Sub-pathway: 2-hydroxy-3-oxobutyl phosphate from D-ribulose 5-phosphate
Step 1 of 1: 3,4-dihydroxy-2-butanone 4-phosphate synthase, gene ribB (Dde_1050), UniProt Q313P5, EC 4.1.99.12
  D-ribulose 5-phosphate = (2S)-2-hydroxy-3-oxobutyl phosphate + formate + H(+) [RHEA:18457]
  Cofactors: Mg(2+), Mn(2+)
  Evidence for the pathway: by sequence model

Sub-pathway: riboflavin from 2-hydroxy-3-oxobutyl phosphate and 5-amino-6-(D-ribitylamino)uracil
Step 1 of 2: 6,7-dimethyl-8-ribityllumazine synthase, gene ribH (Dde_2437), UniProt Q30YL2, EC 2.5.1.78
  (2S)-2-hydroxy-3-oxobutyl phosphate + 5-amino-6-(D-ribitylamino)uracil = 6,7-dimethyl-8-(1-D-ribityl)lumazine + phosphate + 2 H2O + H(+) [RHEA:26152]
  Function: Catalyzes the formation of 6,7-dimethyl-8-ribityllumazine by condensation of 5-amino-6-(D-ribitylamino)uracil with 3,4-dihydroxy-2-butanone 4-phosphate. This is the penultimate step in the biosynthesis of riboflavin.
  Evidence for the pathway: by sequence model

Pathway: riboflavin biosynthesis (cofactor biosynthesis) in Oleidesulfovibrio alaskensis (strain ATCC BAA-1058 / DSM 17464 / G20) (Desulfovibrio alaskensis).
